Dietary Fats
Cavia porcellus, Comparative Toxicogenomics Database, MeSH D004041

Dietary Fats results in increased expression of protein:
- APOB, EDN1, NOS2 (PMID 30342015)

Dietary Fats results in decreased expression of protein:
- NOS3 (PMID 30342015)

Interactions in context:
- Capsaicin inhibits the reaction [Dietary Fats results in increased expression of APOB protein] (PMID 30342015)
- Capsaicin inhibits the reaction [Dietary Fats results in increased expression of EDN1 protein] (PMID 30342015)
- Simvastatin inhibits the reaction [Dietary Fats results in increased expression of EDN1 protein] (PMID 30342015)
- Capsaicin inhibits the reaction [Dietary Fats results in decreased expression of NOS2 protein] (PMID 30342015)
- Capsaicin inhibits the reaction [Dietary Fats results in decreased expression of NOS3 protein] (PMID 30342015)

Effects on cell and tissue processes:
- Capsaicin inhibits the reaction [Dietary Fats results in increased cholesterol biosynthetic process], in Serum (PMID 30342015)
- Dietary Fats results in increased cholesterol biosynthetic process, in Serum (PMID 30342015)
- Capsaicin inhibits the reaction [Dietary Fats results in increased lipid catabolic process], in Serum (PMID 30342015)
- Dietary Fats results in increased lipid catabolic process, in Serum (PMID 30342015)
- Simvastatin inhibits the reaction [Dietary Fats results in increased lipid catabolic process], in Serum (PMID 30342015)
- Capsaicin inhibits the reaction [Dietary Fats results in decreased nitric oxide biosynthetic process], in Serum (PMID 30342015)
- Dietary Fats results in decreased nitric oxide biosynthetic process, in Serum (PMID 30342015)
- Simvastatin inhibits the reaction [Dietary Fats results in decreased nitric oxide biosynthetic process], in Serum (PMID 30342015)
- Capsaicin inhibits the reaction [Dietary Fats results in decreased superoxide dismutase activity], in Serum (PMID 30342015)
- Dietary Fats results in decreased superoxide dismutase activity, in Serum (PMID 30342015)
- Simvastatin inhibits the reaction [Dietary Fats results in decreased superoxide dismutase activity], in Serum (PMID 30342015)
- Capsaicin inhibits the reaction [Dietary Fats results in increased triglyceride biosynthetic process], in Serum (PMID 30342015)
- Dietary Fats results in increased triglyceride biosynthetic process, in Serum (PMID 30342015)
